L-tryptophan degradation via kynurenine pathway in Delftia acidovorans (strain DSM 14801 / SPH-1)

Class: Amino-acid degradation

Sub-pathway: L-kynurenine from L-tryptophan
Step 2 of 2: Kynurenine formamidase, gene kynB (Daci_2165), UniProt A9BVE1, EC 3.5.1.9
  N-formyl-L-kynurenine + H2O = L-kynurenine + formate + H(+) [RHEA:13009]
  Cofactors: Zn(2+)
  Function: Catalyzes the hydrolysis of N-formyl-L-kynurenine to L-kynurenine, the second step in the kynurenine pathway of tryptophan degradation.
  Evidence for the pathway: by sequence model
